Type: chemical
Organism: Homo sapiens

Targets:
1. [this chemical] up-regulates the activity of OPRK1 by chemical activation. PMID 9686407
2. [this chemical] up-regulates the activity of OPRM1 by chemical activation. PMID 9686407

Regulator: (D-Ala(2)-mephe(4)-gly-ol(5))enkephalin
Identifier: CHEBI:272